# Argatroban
KEGG compound C04931
Also called: (2R,4R)-4-Methyl-1[Nalpha-[(3-methyl-1,2,3,4-tetrahydro-8-quinolinyl)sulfonyl]-L-arginyl]-2-piperadinecarboxylic acid

Properties
* Formula: C23H36N6O5S
* Exact mass: 508.2468
* Mol weight: 508.64

Classification
* Anatomical Therapeutic Chemical (ATC) classification > B BLOOD AND BLOOD FORMING ORGANS > B01 ANTITHROMBOTIC AGENTS > B01A ANTITHROMBOTIC AGENTS > B01AE Direct thrombin inhibitors > B01AE03 Argatroban
* Drug groups > Blood modifier agent > DG01950  Antithrombotic agent > DG01511  Thrombin inhibitor > DG00163  Argatroban
* Drug groups > Metabolizing enzyme substrate > DG01633  CYP3A/CYP3A4 substrate > DG02913  CYP3A4 substrate > DG00163  Argatroban

Comment
* ATC code: B01AE03
* Drug group: DG00163

Cross-references
* CAS: 74863-84-6
* PubChem: 7475
* ChEBI: 48720
* PDB-CCD: 15U[PDBj] MIT[PDBj]
* J-GLOBAL: J69.894F
